Sin3b (MGI:MGI:107158)
GO-CAM causal activity model. Organism: Mus musculus.

Annotated activities:
- Sin3b has chromatin binding [direct assay: PMID 16103876]
- Sin3b has protein binding; input Hdac1 [physical interaction: PMID 16103876]
- Sin3b has protein binding; input Suds3 [physical interaction: PMID 15489224]
- Sin3b has protein binding; input Mxd4 [physical interaction: PMID 8521822]
- Sin3b has protein binding; input Mxd3 [physical interaction: PMID 8521822]
- Sin3b has protein binding; input Mnt [physical interaction: PMID 16103876]
Other statements:
- Sin3b (located in X chromosome (part of testis)) [direct assay: PMID 16787967]
- Sin3b (located in XY body (part of testis)) [direct assay: PMID 16787967]
- Sin3b (located in Y chromosome (part of testis)) [direct assay: PMID 16787967]
- Sin3b (located in autosome (part of testis)) [direct assay: PMID 16787967]
- Sin3b (located in cytoplasm (part of gonad; part of germ cell)) [direct assay: PMID 16787967]